# The Nodal Modulator (NOMO) Family (TC 8.A.146)

Transporter Classification Database family. Class 8: Accessory Factors Involved in Transport; subclass 8.A: Auxiliary transport proteins. 7 transport systems.

8.A.146.1.1  The nodal modulator 2, NOMO2, protein of 1,267 aas and 1 N-terminal TMS, and possibly another near the C-terminus. This protein forms a complex with Sec61 (3.A.5.9.1) and other accessory proteins (McGilvray et al. 2020).
  Example: NOMO2 of Homo sapiens
  Protein: NOMO2 (Q5JPE7) - BOS complex subunit NOMO2 - Homo sapiens (Human) - 1 TMS - Endoplasmic reticulum membrane / Single-pass membrane protein

8.A.146.1.2  Uncharacterized protein of 1338 aas and several hydrophobic peaks that may be TMSs.
  Example: UP of Sparganum proliferum
  Protein: VZI02050.1 - unnamed protein product - Sparganum proliferum

8.A.146.2.1  LPXTG cell wall anchor domain-containing protein of 1529 aas and 2 TMSs, N- and C-terminal.
  Example: Cell wall anchor domain protein of Listeria monocytogenes
  Protein: EAK8966687.1 - LPXTG cell wall anchor domain-containing protein - Listeria monocytogenes - 2 TMS

8.A.146.2.2  LPXTG cell wall anchor domain-containing protein of 3236 aas and 2 TMSs, one N-terminal and the other C-terminal.
  Example: Cell wall anchor protein of Bacillus thuringiensis
  Protein: WP_098640325.1 - LPXTG cell wall anchor domain-containing protein - Bacillus thuringiensis - 2 TMS

8.A.146.3.1  Carboxypeptidase regulatory-like domain-containing protein of 677 aas and 1 N-terminal TMS.
  Example: Carboxypeptidase regulatory protein of Steroidobacter agariperforans
  Protein: WP_129642744.1 - carboxypeptidase regulatory-like domain-containing protein - Steroidobacter agariperforans

8.A.146.3.2  Uncharacterized putative lipoprotein of 936 aas and 1 N-terminal TMS.
  Example: UP of Corallococcus macrosporus
  Protein: AEI65660.1 - putative lipoprotein - Corallococcus macrosporus

8.A.146.3.3  Uncharacterized protein of 2544 aas and 3 TMSs, one at the N-terminus and two at the C-terminus.
  Example: UP of Corynebacterium gottingense
  Protein: RMD18860.1 - hypothetical protein EAW56_07810 - Corynebacterium gottingense - 3 TMS